Biotin biosynthesis in Pseudomonas aeruginosa (strain LESB58)

Class: Cofactor biosynthesis

Member: 8-amino-7-oxononanoate synthase, gene bioF (PLES_04971), UniProt B7V486, EC 2.3.1.47
  6-carboxyhexanoyl-[ACP] + L-alanine + H(+) = (8S)-8-amino-7-oxononanoate + holo-[ACP] + CO2 [RHEA:42288]
  Cofactors: pyridoxal 5'-phosphate
  Function: Catalyzes the decarboxylative condensation of pimeloyl-[acyl-carrier protein] and L-alanine to produce 8-amino-7-oxononanoate (AON), [acyl-carrier protein], and carbon dioxide.
  Evidence for the pathway: by sequence model

Sub-pathway: biotin from 7,8-diaminononanoate
Step 1 of 2: ATP-dependent dethiobiotin synthetase BioD, gene bioD (PLES_05001), UniProt B7V489, EC 6.3.3.3
  (7R,8S)-7,8-diammoniononanoate + CO2 + ATP = (4R,5S)-dethiobiotin + ADP + phosphate + 3 H(+) [RHEA:15805]
  Cofactors: Mg(2+)
  Location: Cytoplasm
  Function: Catalyzes a mechanistically unusual reaction, the ATP-dependent insertion of CO2 between the N7 and N8 nitrogen atoms of 7,8-diaminopelargonic acid (DAPA, also called 7,8-diammoniononanoate) to form a ureido ring.
  Evidence for the pathway: by sequence model
Step 2 of 2: Biotin synthase, gene bioB (PLES_04961), UniProt B7V485, EC 2.8.1.6
  (4R,5S)-dethiobiotin + (sulfur carrier)-SH + 2 reduced [2Fe-2S]-[ferredoxin] + 2 S-adenosyl-L-methionine = (sulfur carrier)-H + biotin + 2 5'-deoxyadenosine + 2 L-methionine + 2 oxidized [2Fe-2S]-[ferredoxin] [RHEA:22060]
  Cofactors: [4Fe-4S] cluster, [2Fe-2S] cluster
  Evidence for the pathway: by sequence model
